S-Adenosyl-4-methylthio-2-oxobutanoate (cpd02701) in ModelSEED biochemistry

formula C15H19N5O6S, charge 0, mass 397.0; SMILES C[S+](CCC(=O)C(=O)[O-])C[C@H]1O[C@@H](n2cnc3c(N)ncnc32)[C@H](O)[C@@H]1O; InChIKey UOKVQQMBGVMXPU-CJPDYEHRSA-N

Synonyms: 4-[(5'-adenosyl)(methyl)sulfonio]-2-oxobutanoate; 4-[(5'-deoxyadenosin-5'-yl)(methyl)sulfaniumyl]-2-oxobutanoate; 4-[(5'-deoxyadenosin-5'-yl)(methyl)sulfonio]-2-oxobutanoate; 4-[{[(2S,3S,4R,5R)-5-(6-amino-9H-purin-9-yl)-3,4-dihydroxytetrahydrofuran-2-yl]methyl}(methyl)sulfonio]-2-oxobutanoate; S-adenosyl-4-methylsulfanyl-2-oxobutanoate; [1-(adenin-9-yl)-1,5-dideoxy-beta-D-ribofuranos-5-yl][(3S)-3-carboxylato-3-oxopropyl](methyl)sulfonium

KEGG C04425; MetaCyc S-ADENOSYL-4-METHYLTHIO-2-OXOBUTANOATE; ChEBI 16490; BiGG amob

Formed in:
- S-Adenosyl-L-methionine + 8-Amino-7-oxononanoate <=> 7-8-Diaminononanoate + S-Adenosyl-4-methylthio-2-oxobutanoate (rxn02312, EC 2.6.1.62)
- S-Adenosyl-4-methylthio-2-oxobutanoate [inside] <=> S-Adenosyl-4-methylthio-2-oxobutanoate [outside] (rxn39249)